MNXR203870: reaction in the MetaNetX namespace

Reaction: S-adenosyl-L-homocysteine (MNXM1102167) + 15-DMT or M-III, 15-O-desmethyl tacrolimus (MNXM1560250) + H(+) (MNXM1) = S-adenosyl-L-methionine (MNXM1363767) + 15, 31-O-Didesmethyl-tacrolimus (MNXM1560249)
Mass and charge balanced.

The same reaction in each source database:
- VMH 1531TACRhr: S-Adenosyl-L-homocysteine + h + 15-DMT or M-III, 15-O-desmethyl tacrolimus => S-Adenosyl-L-methionine + 15, 31-O-Didesmethyl-tacrolimus
